A KEGG module

Reaction steps:
1. Phosphatidylethanolamine => Phosphatidyl-N-methylethanolamine. S-Adenosyl-L-methionine + Phosphatidylethanolamine <=> S-Adenosyl-L-homocysteine + Phosphatidyl-N-methylethanolamine (R02056, EC 2.1.1.17); catalysed by phosphatidylethanolamine/phosphatidyl-N-methylethanolamine N-methyltransferase (PEMT, K00551), phosphatidylethanolamine/phosphatidyl-N-methylethanolamine N-methyltransferase (pmtA, K00570), phosphatidylethanolamine N-methyltransferase (CHO2, K16369). Genes: human PEMT; budding yeast OPI3, CHO2.
2. Phosphatidyl-N-methylethanolamine => Phosphatidyl-N-dimethylethanolamine. S-Adenosyl-L-methionine + Phosphatidyl-N-methylethanolamine <=> S-Adenosyl-L-homocysteine + Phosphatidyl-N-dimethylethanolamine (R03424, EC 2.1.1.16, 2.1.1.71); catalysed by phosphatidyl-N-methylethanolamine N-methyltransferase (PLMT, K00550), phosphatidylethanolamine/phosphatidyl-N-methylethanolamine N-methyltransferase (PEMT, K00551), phosphatidylethanolamine/phosphatidyl-N-methylethanolamine N-methyltransferase (pmtA, K00570). Genes: human PEMT; budding yeast OPI3; Arabidopsis PLMT.
3. Phosphatidyl-N-dimethylethanolamine => this module. S-Adenosyl-L-methionine + Phosphatidyl-N-dimethylethanolamine <=> S-Adenosyl-L-homocysteine + this module (R01320, EC 2.1.1.16, 2.1.1.71); catalysed by phosphatidyl-N-methylethanolamine N-methyltransferase (PLMT, K00550), phosphatidylethanolamine/phosphatidyl-N-methylethanolamine N-methyltransferase (PEMT, K00551), phosphatidylethanolamine/phosphatidyl-N-methylethanolamine N-methyltransferase (pmtA, K00570). Genes: human PEMT; budding yeast OPI3; Arabidopsis PLMT.

Required orthologs, block by block:
1. phosphatidylethanolamine/phosphatidyl-N-methylethanolamine N-methyltransferase (PEMT, K00551) or [phosphatidylethanolamine N-methyltransferase (CHO2, K16369), then phosphatidyl-N-methylethanolamine N-methyltransferase (PLMT, K00550)] or phosphatidylethanolamine/phosphatidyl-N-methylethanolamine N-methyltransferase (pmtA, K00570)

Logical definition:
K00551,(K16369 K00550),K00570

The module described above: Phosphatidylcholine (PC) biosynthesis, PE => PC
KEGG module M00091
Class: Pathway modules > Lipid metabolism > Lipid metabolism

Pathways:
* Glycerophospholipid metabolism (map00564)
* Metabolic pathways (map01100)
